Cd99 (MGI:MGI:1913728)
GO-CAM causal activity model. Organism: Mus musculus.

Annotated activities:
- Cd99 acts causally upstream of or within positive regulation of neutrophil extravasation [mutant phenotype: PMID 17344467]
- Cd99 acts causally upstream of or within T cell extravasation [mutant phenotype: PMID 17344467]
- Cd99 acts causally upstream of or within homotypic cell-cell adhesion [mutant phenotype: PMID 17344467]
- Cd99 acts causally upstream of or within myeloid dendritic cell activation [direct assay: PMID 14970179]
- Cd99 has protein binding; input Pilra [physical interaction: PMID 14970179]
- Cd99 has protein binding; input Pilrb1 [physical interaction: PMID 18209065]
Other statements:
- Cd99 (located in cell surface (part of endothelial cell)) [direct assay: PMID 17344467]
- Cd99 (located in cell surface (part of leukocyte)) [direct assay: PMID 17344467]
- Cd99 (located in cell surface (part of neutrophil)) [direct assay: PMID 17344467]